MNXR182692: ALCOHOL-DEHYDROGENASE-NADP+-RXN.c.cornexp.CPD-8691_NADP_NADPH_RETINAL

Reaction: all-trans-retinal (MNXM1364167) + NADPH (MNXM738702) = NADP(+) (MNXM5) + abieta-7,13-dien-18-ol (MNXM731892)
Not balanced or not checked.
EC numbers: 1.1.1.71 (alcohol dehydrogenase [NAD(P)(+)])

The same reaction in each source database:
- ModelSEED rxn39027 (ALCOHOL-DEHYDROGENASE-NADP+-RXN.c.cornexp.CPD-8691_NADP_NADPH_RETINAL): NADP + Abietol = NADPH + 3 H+ + Retinal
